UMP biosynthesis via salvage pathway in Vibrio atlanticus (strain LGP32) (Vibrio splendidus (strain Mel32))

Class: Pyrimidine metabolism

Sub-pathway: UMP from uridine
Step 1 of 1: Uridine kinase, gene udk (VS_1011), UniProt B7VLX0, EC 2.7.1.48
  uridine + ATP = UMP + ADP + H(+) [RHEA:16825]
  cytidine + ATP = CMP + ADP + H(+) [RHEA:24674]
  Location: Cytoplasm
  Evidence for the pathway: by sequence model
